Liver apoptosis regulation by CASP6 (Human)
Organism: Homo sapiens
Type: Gene Ontology causal activity model

Activities:
1. protein serine/threonine kinase activity, enabled by PRKAA1 [PMID 32029622]
   input: CASP6 [PMID 32029622]
   part of: negative regulation of hepatocyte apoptotic process [PMID 32029622]
   directly negatively regulates (-) step 3 (CASP6 cysteine-type endopeptidase activity) [PMID 32029622]

2. protein serine/threonine kinase activity, enabled by PRKAA2 [PMID 32029622]
   input: CASP6 [PMID 32029622]
   part of: negative regulation of hepatocyte apoptotic process [PMID 32029622]
   directly negatively regulates (-) step 3 (CASP6 cysteine-type endopeptidase activity) [PMID 32029622]

3. cysteine-type endopeptidase activity, enabled by CASP6 [PMID 32029622]
   input: BID [PMID 32029622]
   part of: hepatocyte apoptotic process [PMID 32029622]
   directly positively regulates (+) step 4 (BID cysteine-type endopeptidase regulator activity involved in apoptotic process) [PMID 32029622]

4. cysteine-type endopeptidase regulator activity involved in apoptotic process, enabled by BID [PMID 15661737]
   part of: positive regulation of release of cytochrome c from mitochondria (part of hepatocyte apoptotic process) [PMID 32029622]

Gene products: BID, CASP6, PRKAA1, PRKAA2